Cofactor and Prosthetic Group Biosynthesis in Escherichia coli O83:H1 str. NRG 857C (part 2 of 2)
Subsystem of iNRG857_1313, a genome-scale metabolic model of Escherichia coli O83:H1 str. NRG 857C. It holds 228 reactions and 180 genes.

113. O-Phospho-4-hydroxy-L-threonine:2-oxoglutarate aminotransferase (OHPBAT), EC 2.6.1.52
   L-Glutamate + 2-Oxo-3-hydroxy-4-phosphobutanoate ⇌ 2-Oxoglutarate + O-Phospho-4-hydroxy-L-threonine  (cytosol)
   Genes: NRG857_04130
   Rhea 16576, 16575; KEGG R05085; MetaNetX MNXR102169

114. 2-succinyl-5-enolpyruvyl-6-hydroxy-3-cyclohexene-1-carboxylate synthase (SEPHCHCS), EC 2.2.1.9
   2-Oxoglutarate + H+ + Isochorismate → 2-succinyl-5-enolpyruvyl-6-hydroxy-3-cyclohexene-1-carboxylate + CO2  (cytosol)
   Genes: NRG857_11485
   Rhea 25593, 25596; KEGG R08165; MetaNetX MNXR104329

115. 2-succinyl-6-hydroxy-2,4-cyclohexadiene 1-carboxylate synthase (SHCHCS3), EC 4.2.99.20
   2-succinyl-5-enolpyruvyl-6-hydroxy-3-cyclohexene-1-carboxylate → 2-Succinyl-6-hydroxy-2,4-cyclohexadiene-1-carboxylate + Pyruvate  (cytosol)
   Genes: NRG857_11480
   Rhea 25598, 25600; KEGG R08166; MetaNetX MNXR111742

116. O-succinylbenzoate-CoA synthase (SUCBZS), EC 4.2.1.113
   2-Succinyl-6-hydroxy-2,4-cyclohexadiene-1-carboxylate → H2O + O-Succinylbenzoate  (cytosol)
   Genes: NRG857_11470
   Rhea 10196, 10199; KEGG R04031; MetaNetX MNXR108605

117. O-succinylbenzoate-CoA ligase (SUCBZL), EC 6.2.1.26
   ATP + Coenzyme A + O-Succinylbenzoate → AMP + Diphosphate + O-Succinylbenzoyl-CoA  (cytosol)
   Genes: NRG857_11465
   Rhea 17012, 17011; KEGG R04030; MetaNetX MNXR104612

118. 1,4-dihydroxy-2-napthoyl-CoA synthase (DHNCOAS)
   H+ + O-Succinylbenzoyl-CoA → 1,4-dihydroxy-2-napthoyl-CoA + H2O  (cytosol)
   Genes: NRG857_11475
   MetaNetX MNXR97412

119. 1,4-dihydroxy-2-napthoyl-CoA thioesterase (DHNCOAT)
   1,4-dihydroxy-2-napthoyl-CoA + H2O → Coenzyme A + 1,4-Dihydroxy-2-naphthoate + H+  (cytosol)
   Genes: NRG857_03280
   MetaNetX MNXR97413

120. Naphthoate synthase (NPHS), EC 4.1.3.36
   O-Succinylbenzoyl-CoA → Coenzyme A + 1,4-Dihydroxy-2-naphthoate  (cytosol)
   Genes: NRG857_11475
   Rhea 15526, 15528; KEGG R04150; MetaNetX MNXR102012

121. 4-Hydroxy-L-threonine synthase (4HTHRS), EC 4.2.3.1
   H2O + O-Phospho-4-hydroxy-L-threonine → 4-Hydroxy-L-threonine + Phosphate  (cytosol)
   Genes: NRG857_00025
   Rhea 30659, 30662; KEGG R05086; MetaNetX MNXR95024

122. 4-Hydroxy-L-threonine kinase (4HTHRK), EC 2.7.1
   4-Hydroxy-L-threonine + ATP → ADP + H+ + O-Phospho-4-hydroxy-L-threonine  (cytosol)
   Genes: NRG857_00020
   Rhea 28788, 28790; MetaNetX MNXR95023

123. Cobinamide adenyltransferase (CBIAT), EC 2.5.1.17
   ATP + Cobinamide + H+ ⇌ Adenosyl cobinamide + Inorganic triphosphate  (cytosol)
   Genes: NRG857_06515
   MetaNetX MNXR96465

124. Adenosyl cobinamide kinase (ADOCBIK), EC 2.7.1.156
   Adenosyl cobinamide + ATP → Adenosyl cobinamide phosphate + ADP + H+  (cytosol)
   Genes: cobU [NRG857_10130]
   KEGG R05221; MetaNetX MNXR95465

125. Adenosyl cobinamide phosphate guanyltransferase (ACBIPGT), EC 2.7.7.62
   Adenosyl cobinamide phosphate + GTP + H+ → Adenosine-GDP-cobinamide + Diphosphate  (cytosol)
   Genes: cobU [NRG857_10130]
   Rhea 22712, 22715; KEGG R05222; MetaNetX MNXR95216

126. Adenosylcobalamin 5'-phosphate synthase (ADOCBLS), EC 2.7.8.26
   Adenosine-GDP-cobinamide + N1-(alpha-D-ribosyl)-5,6-dimethylbenzimidazole → Adenosylcobalamin + GMP + H+  (cytosol)
   Genes: cobS [NRG857_10125]
   KEGG R05223; MetaNetX MNXR95469

127. Cob(I)alamin adenosyltransferase (CBLAT), EC 2.5.1.17
   ATP + Cob(I)alamin + H+ ⇌ Adenosylcobalamin + Inorganic triphosphate  (cytosol)
   Genes: NRG857_06515
   KEGG R01492; MetaNetX MNXR96476

128. Adenosylcobalamin phosphate synthase (ADOCBLPS)
   N1-(5-Phospho-alpha-D-ribosyl)-5,6-dimethylbenzimidazole + Adenosine-GDP-cobinamide → Adenosylcobalamin-phosphate + GMP + H+  (cytosol)
   Genes: cobS [NRG857_10125]
   MetaNetX MNXR95468

129. Adenosylcobalamin phosphate phosphatase (ADOCBLPP)
   Adenosylcobalamin-phosphate [cytosol] + H2O [periplasm] → Adenosylcobalamin [cytosol] + Phosphate [periplasm]
   Genes: NRG857_02905
   MetaNetX MNXR95467

130. Aspartate 1-decarboxylase (ASP1DC), EC 4.1.1.15, 4.1.1.11
   L-Aspartate + H+ → Beta-Alanine + CO2  (cytosol)
   Genes: NRG857_00680
   Rhea 19500, 19499; KEGG R00489; MetaNetX MNXR96077

131. Pantothenate synthase (PANTS), EC 6.3.2.1
   Beta-Alanine + ATP + (R)-Pantoate → AMP + H+ + (R)-Pantothenate + Diphosphate  (cytosol)
   Genes: panC [NRG857_00690]
   Rhea 10914, 10913; KEGG R02473; MetaNetX MNXR102345

132. Pantothenate kinase (PNTK), EC 2.7.1.33
   ATP + (R)-Pantothenate → D-4'-Phosphopantothenate + ADP + H+  (cytosol)
   Genes: NRG857_19855
   Rhea 16376, 16375; KEGG R03018; MetaNetX MNXR103050

133. Phosphopantothenate-cysteine ligase (PPNCL2), EC 6.3.2.5
   D-4'-Phosphopantothenate + CTP + L-Cysteine → N-((R)-4-Phosphopantothenoyl)-L-cysteine + CMP + H+ + Diphosphate  (cytosol)
   Genes: NRG857_18090
   Rhea 19399, 19400; KEGG R04231; MetaNetX MNXR103119

134. Phosphopantothenoylcysteine decarboxylase (PPCDC), EC 4.1.1.36
   N-((R)-4-Phosphopantothenoyl)-L-cysteine + H+ → CO2 + Pantetheine 4'-phosphate  (cytosol)
   Genes: NRG857_18090
   Rhea 16793, 16796; KEGG R03269; MetaNetX MNXR103098

135. Pantetheine-phosphate adenylyltransferase (PTPATi), EC 2.7.7.3
   ATP + H+ + Pantetheine 4'-phosphate → Dephospho-CoA + Diphosphate  (cytosol)
   Genes: coaD [NRG857_18065]
   Rhea 19803, 19802; KEGG R03035; MetaNetX MNXR95892

136. Dephospho-CoA kinase (DPCOAK), EC 2.7.1.24
   ATP + Dephospho-CoA → ADP + Coenzyme A + H+  (cytosol)
   Genes: coaE [NRG857_00520]
   Rhea 18248, 18245; KEGG R00130; MetaNetX MNXR97762

137. Triphosphoribosyl-dephospho-CoA synthase (TPRDCOAS), EC 2.4.2.52
   ATP + Dephospho-CoA → 2'-(5''-triphosphoribosyl)-3'-dephospho-CoA + Adenine  (cytosol)
   Genes: citG [NRG857_02785]
   Rhea 15119, 15117; KEGG R09675; MetaNetX MNXR104920

138. L-aspartate oxidase (ASPO3)
   L-Aspartate + Ubiquinone-8 → H+ + Iminoaspartate + Ubiquinol-8  (cytosol)
   Genes: NRG857_12785
   Rhea 28685, 28686; MetaNetX MNXR96091

139. Quinolinate synthase (QULNS), EC 2.5.1.72
   Dihydroxyacetone phosphate + Iminoaspartate → 2 H2O + Phosphate + Quinolinate  (cytosol)
   Genes: NRG857_03315
   Rhea 25889, 25891; KEGG R04292; MetaNetX MNXR103400

140. Nicotinate-nucleotide diphosphorylase (carboxylating) (NNDPR), EC 2.4.2.19
   2 H+ + 5-Phospho-alpha-D-ribose 1-diphosphate + Quinolinate → CO2 + Nicotinate D-ribonucleotide + Diphosphate  (cytosol)
   Genes: NRG857_00545
   Rhea 12735, 12733; KEGG R03348; MetaNetX MNXR101980

141. Nicotinate-nucleotide dimethylbenzimidazole phosphoribosyltransferase (NNDMBRT), EC 2.4.2.21
   5,6-Dimethylbenzimidazole + Nicotinate D-ribonucleotide → N1-(5-Phospho-alpha-D-ribosyl)-5,6-dimethylbenzimidazole + H+ + Nicotinate  (cytosol)
   Genes: cobT [NRG857_10120]
   Rhea 11196, 11197; KEGG R04148; MetaNetX MNXR101979

142. Alpha-ribazole 5-phosphate phosphatase (RZ5PP), EC 3.1.3.73
   N1-(5-Phospho-alpha-D-ribosyl)-5,6-dimethylbenzimidazole + H2O → Phosphate + N1-(alpha-D-ribosyl)-5,6-dimethylbenzimidazole  (cytosol)
   Genes: NRG857_02905
   Rhea 24457, 24456; KEGG R04594; MetaNetX MNXR104116

143. Nicotinic acid mononucleotide pyrophosphorylase (NAMNPP), EC 6.3.4.21
   ATP + H2O + Nicotinate + 5-Phospho-alpha-D-ribose 1-diphosphate → ADP + Nicotinate D-ribonucleotide + Phosphate + Diphosphate  (cytosol)
   Genes: NRG857_04255
   Rhea 36164, 36163; KEGG R01724; MetaNetX MNXR101909

144. L-aspartate oxidase (ASPO4)
   L-Aspartate + Menaquinone 8 → H+ + Iminoaspartate + Menaquinol 8  (cytosol)
   Genes: NRG857_12785
   Rhea 29192, 29193; MetaNetX MNXR96092

145. L-aspartate oxidase (ASPO5), EC 1.5.99
   L-Aspartate + Fumarate → H+ + Iminoaspartate + Succinate  (cytosol)
   Genes: NRG857_12785
   Rhea 30043, 30045; MetaNetX MNXR96093

146. L-aspartate oxidase (ASPO6), EC 1.4.3.16
   L-Aspartate + O2 → Hydrogen peroxide + H+ + Iminoaspartate  (cytosol)
   Genes: NRG857_12785
   Rhea 25879, 25878; KEGG R00481; MetaNetX MNXR96094

147. 4-amino-2-methyl-5-phosphomethylpyrimidine synthetase (AMPMS2)
   5-amino-1-(5-phospho-D-ribosyl)imidazole + H2O + Nicotinamide adenine dinucleotide → 4-Amino-2-methyl-5-phosphomethylpyrimidine + 2 Formate + 3 H+ + Nicotinamide adenine dinucleotide - reduced  (cytosol)
   Genes: NRG857_19930
   MetaNetX MNXR142626

148. Phosphomethylpyrimidine kinase (PMPK), EC 2.7.4.7
   4-Amino-2-methyl-5-phosphomethylpyrimidine + ATP → 2-Methyl-4-amino-5-hydroxymethylpyrimidine diphosphate + ADP  (cytosol)
   Genes: NRG857_10675
   MetaNetX MNXR143305

149. 2-Methyl-4-amino-5-hydroxymethylpyrimidine diphosphatase (2MAHMP)
   2-Methyl-4-amino-5-hydroxymethylpyrimidine diphosphate + H2O → 4-Amino-2-methyl-5-phosphomethylpyrimidine + H+ + Phosphate  (cytosol)
   Genes: NRG857_02110 or NRG857_05475
   MetaNetX MNXR142616

150. Chorismate pyruvate lyase (CHRPL), EC 4.1.3.40
   Chorismate → 4-Hydroxybenzoate + Pyruvate  (cytosol)
   Genes: ubiC [NRG857_20185]
   Rhea 16508, 16505; KEGG R01302; MetaNetX MNXR96711

151. Cyclic pyranopterin monophosphate synthase (CPMPS), EC 4.1.99.18
   GTP + H2O → Cyclic pyranopterin monophosphate + Diphosphate  (cytosol)
   Genes: moaA [NRG857_03480] and moaC [NRG857_03490]
   MetaNetX MNXR142714

152. 3,4-Dihydroxy-2-butanone-4-phosphate synthase (DB4PS), EC 4.1.99.12
   D-Ribulose 5-phosphate → 3,4-dihydroxy-2-butanone 4-phosphate + Formate + H+  (cytosol)
   Genes: ribB [NRG857_15175]
   KEGG R07281; MetaNetX MNXR97178

153. Riboflavin synthase (RBFSa), EC 2.5.1.9, 2.5.1.78
   4-(1-D-Ribitylamino)-5-aminouracil + 3,4-dihydroxy-2-butanone 4-phosphate → 6,7-Dimethyl-8-(1-D-ribityl)lumazine + 2 H2O + Phosphate  (cytosol)
   Genes: NRG857_08335
   KEGG R04457; MetaNetX MNXR97501

154. Riboflavin synthase (RBFSb), EC 2.5.1.9
   2 6,7-Dimethyl-8-(1-D-ribityl)lumazine → 4-(1-D-Ribitylamino)-5-aminouracil + Riboflavin  (cytosol)
   Genes: ribH [NRG857_01950]
   Rhea 20773, 20774; KEGG R00066; MetaNetX MNXR103430

155. Flavin reductase (FLVR), EC 1.5.1.41, 1.5.1.30
   H+ + Nicotinamide adenine dinucleotide phosphate - reduced + Riboflavin → Nicotinamide adenine dinucleotide phosphate + Reduced riboflavin  (cytosol)
   Genes: fre [NRG857_19190] or (NRG857_13510 and cysJ [NRG857_13515])
   Rhea 19378, 19379; KEGG R05707; MetaNetX MNXR99601

156. Flavin reductase (NAD) (FLVRx), EC 1.5.1.41, 1.5.1.36
   H+ + Nicotinamide adenine dinucleotide - reduced + Riboflavin → Nicotinamide adenine dinucleotide + Reduced riboflavin  (cytosol)
   Genes: fre [NRG857_19190]
   Rhea 31458, 31457; KEGG R09750; MetaNetX MNXR99602

157. Riboflavin kinase (RBFK), EC 2.7.1.26
   ATP + Riboflavin → ADP + FMN + H+  (cytosol)
   Genes: NRG857_00120
   Rhea 14360, 14359; KEGG R00549; MetaNetX MNXR103429

158. FMN adenylyltransferase (FMNAT), EC 2.7.7.2
   ATP + FMN + H+ → Flavin adenine dinucleotide oxidized + Diphosphate  (cytosol)
   Genes: NRG857_00120
   Rhea 17239, 17240; KEGG R00161; MetaNetX MNXR95501

159. FMN reductase (FMNRx), EC 1.5.1.41, 1.5.1.42, 1.5.1.36, 1.5.1.39, 1.5.1.-
   FMN + H+ + Nicotinamide adenine dinucleotide - reduced → Reduced FMN + Nicotinamide adenine dinucleotide  (cytosol)
   Genes: NRG857_04285 or fre [NRG857_19190]
   Rhea 21620, 21622; KEGG R05705; MetaNetX MNXR99607

160. FMN reductase (FMNRx2), EC 1.5.1.38, 1.5.1.39, 1.5.1.-
   FMN + H+ + Nicotinamide adenine dinucleotide phosphate - reduced → Reduced FMN + Nicotinamide adenine dinucleotide phosphate  (cytosol)
   Genes: fre [NRG857_19190] or NRG857_04285 or (NRG857_13510 and cysJ [NRG857_13515])
   Rhea 21625, 50759; KEGG R05706; MetaNetX MNXR99597

161. 2,3-dihydroxybenzoylserine hydrolase (DHBSH)
   2,3-dihydroxybenzoylserine + H2O → 2,3-Dihydroxybenzoate + L-Serine  (cytosol)
   MetaNetX MNXR97370

162. 2,3-dihydro-2,3-dihydroxybenzoate dehydrogenase (DHBD), EC 1.3.1.28
   2,3-Dihydro-2,3-dihydroxybenzoate + Nicotinamide adenine dinucleotide ⇌ 2,3-Dihydroxybenzoate + H+ + Nicotinamide adenine dinucleotide - reduced  (cytosol)
   Genes: NRG857_02705
   Rhea 23826, 23827; KEGG R01505; MetaNetX MNXR97368

163. 2,3-dihydroxybenzoate adenylate synthase (DHBS), EC 2.7.7.58
   2,3-Dihydroxybenzoate + ATP + H+ → (2,3-Dihydroxybenzoyl)adenylate + Diphosphate  (cytosol)
   Genes: entE [NRG857_02695]
   Rhea 20231, 20229; KEGG R01504; MetaNetX MNXR97369

164. Enterochelin synthase (ENTCS)
   3 (2,3-Dihydroxybenzoyl)adenylate + 3 L-seryl-AMP → 6 AMP + Enterochelin + 9 H+  (cytosol)
   Genes: NRG857_02635
   Rhea 28566, 28569; MetaNetX MNXR97933

165. (L-seryl)adenylate synthase (SERASr)
   ATP + H+ + L-Serine ⇌ Diphosphate + L-seryl-AMP  (cytosol)
   Genes: entF [NRG857_02655]
   Rhea 28571, 28573; MetaNetX MNXR104332

166. 1-Deoxy-D-xylulose kinase (DXYLK), EC 2.7.1
   ATP + 1-deoxy-D-xylulose → ADP + 1-deoxy-D-xylulose 5-phosphate + H+  (cytosol)
   Genes: NRG857_17745
   Rhea 27991, 27990; MetaNetX MNXR97832

167. Erythrose 4-phosphate dehydrogenase (E4PD), EC 1.2.1.72
   D-Erythrose 4-phosphate + H2O + Nicotinamide adenine dinucleotide ⇌ 4-Phospho-D-erythronate + 2 H+ + Nicotinamide adenine dinucleotide - reduced  (cytosol)
   Genes: NRG857_14350 or NRG857_08910
   Rhea 12058, 12057; KEGG R01825; MetaNetX MNXR97842

168. Erythronate 4-phosphate (4per) dehydrogenase (PERD), EC 1.1.1.290
   4-Phospho-D-erythronate + Nicotinamide adenine dinucleotide ⇌ H+ + Nicotinamide adenine dinucleotide - reduced + 2-Oxo-3-hydroxy-4-phosphobutanoate  (cytosol)
   Genes: NRG857_11750
   Rhea 18831, 18830; KEGG R04210; MetaNetX MNXR102495

169. FAD reductase (FADRx), EC 1.5.1.37, 1.5.1.36, 1.5.1.45
   Flavin adenine dinucleotide oxidized + H+ + Nicotinamide adenine dinucleotide - reduced → Flavin adenine dinucleotide reduced + Nicotinamide adenine dinucleotide  (cytosol)
   Genes: fre [NRG857_19190]
   Rhea 30150, 30149; KEGG R09748; MetaNetX MNXR99215

170. FAD reductase (FADRx2), EC 1.5.1.45, 1.5.1.30
   Flavin adenine dinucleotide oxidized + H+ + Nicotinamide adenine dinucleotide phosphate - reduced → Flavin adenine dinucleotide reduced + Nicotinamide adenine dinucleotide phosphate  (cytosol)
   Genes: NRG857_13510 and cysJ [NRG857_13515]
   Rhea 30154, 30151; KEGG R09520; MetaNetX MNXR99216

171. GDP diphosphokinase (GDPDPK), EC 2.7.6.5
   ATP + GDP → AMP + H+ + Guanosine 3',5'-bis(diphosphate)  (cytosol)
   Genes: relA [NRG857_13630] or NRG857_18145
   Rhea 28098, 28101; MetaNetX MNXR100088

172. Guanosine-3',5'-bis(diphosphate) 3'-diphosphatase (PPGPPDP), EC 3.1.7.2
   H2O + Guanosine 3',5'-bis(diphosphate) → GDP + Diphosphate  (cytosol)
   Genes: NRG857_18145
   Rhea 14254, 14255; KEGG R00336; MetaNetX MNXR103109

173. Glutathione hydralase (periplasmic) (GTHRDHpp), EC 3.4.19.13
   Reduced glutathione + H2O → Cys Gly + L-Glutamate  (periplasm)
   Genes: ggt [NRG857_17090]
   Rhea 28809, 28808; KEGG R00494; MetaNetX MNXR100136

174. GTP cyclohydrolase I (GTPCI), EC 3.5.4.16
   GTP + H2O → 2-Amino-4-hydroxy-6-(erythro-1,2,3-trihydroxypropyl)dihydropteridine triphosphate + Formate + H+  (cytosol)
   Genes: folE [NRG857_10935]
   Rhea 17476, 17473; KEGG R00424; MetaNetX MNXR100453

175. 6-carboxy-5,6,7,8-tetrahydropterin synthase (CPH4S), EC 4.1.2.50
   2-Amino-4-hydroxy-6-(erythro-1,2,3-trihydroxypropyl)dihydropteridine triphosphate + H2O → Acetaldehyde + 6-carboxy-5,6,7,8-tetrahydropterin + H+ + Inorganic triphosphate  (cytosol)
   Genes: NRG857_13520
   Rhea 27969, 27968; KEGG R09959; MetaNetX MNXR95095

176. 7-deaza-7-carboxyguanine synthase (CDGS), EC 4.3.99.3
   6-carboxy-5,6,7,8-tetrahydropterin + H+ → 7-deaza-7-carboxyguanine + Ammonium  (cytosol)
   Rhea 27974, 27976; KEGG R10002; MetaNetX MNXR96522

177. 7-cyano-7-carbaguanine synthase (CCGS), EC 6.3.4.20
   ATP + 7-deaza-7-carboxyguanine + Ammonium → ADP + H2O + H+ + Phosphate + 7-cyano-7-carbaguanine  (cytosol)
   Genes: NRG857_02100
   Rhea 27985, 27984; KEGG R09978; MetaNetX MNXR96492

178. 7-cyano-7-deazaguanine reductase (CDGR), EC 1.7.1.13
   3 H+ + 2 Nicotinamide adenine dinucleotide phosphate - reduced + 7-cyano-7-carbaguanine → 2 Nicotinamide adenine dinucleotide phosphate + 7-aminomethyl-7-deazaguanine  (cytosol)
   Genes: queF [NRG857_13685]
   Rhea 13410, 13411; KEGG R07605; MetaNetX MNXR96521

179. Dihydroneopterin triphosphate 2'-epimerase (DHPTPE), EC 5.1.99.
   2-Amino-4-hydroxy-6-(erythro-1,2,3-trihydroxypropyl)dihydropteridine triphosphate ⇌ Dihydromonapterin-triphosphate  (cytosol)
   Genes: folX [NRG857_11665]
   MetaNetX MNXR142300

180. Dihydroneopterin triphosphate pyrophosphatase (DNTPPA), EC 3.6.1.67
   2-Amino-4-hydroxy-6-(erythro-1,2,3-trihydroxypropyl)dihydropteridine triphosphate + H2O → Dihydroneopterin monophosphate + H+ + Diphosphate  (cytosol)
   Genes: NRG857_00505 or ntpA [NRG857_09350]
   Rhea 25302, 25305; KEGG R04638; MetaNetX MNXR97680

181. Dihydroneopterin monophosphate dephosphorylase (DNMPPA), EC 3.6.1.-
   Dihydroneopterin monophosphate + H2O → Dihydroneopterin + Phosphate  (cytosol)
   Rhea 25308, 25309; KEGG R04621; MetaNetX MNXR126238

182. Dihydroneopterin aldolase reversible (DHNPA2r), EC 4.1.2.25
   Dihydroneopterin ⇌ 6-hydroxymethyl dihydropterin + Glycolaldehyde  (cytosol)
   Genes: folB [NRG857_15230]
   Rhea 10541, 10540; KEGG R03504; MetaNetX MNXR125603

183. 6-hydroxymethyl-dihydropterin pyrophosphokinase (HPPK2), EC 2.7.6.3
   6-hydroxymethyl dihydropterin + ATP → 6-hydroxymethyl-dihydropterin pyrophosphate + AMP + H+  (cytosol)
   Genes: NRG857_00735
   Rhea 11413, 11412; KEGG R03503; MetaNetX MNXR100694

184. Dihydroneopterin epimerase (DHNPTE)
   Dihydroneopterin ⇌ Dihydromonapterin  (cytosol)
   Genes: folB [NRG857_15230]
   MetaNetX MNXR138236

185. Dihydromonapterin reductase (DHMPTR)
   Dihydromonapterin + H+ + Nicotinamide adenine dinucleotide phosphate - reduced → Nicotinamide adenine dinucleotide phosphate + Tetrahydromonapterin  (cytosol)
   Genes: NRG857_08045
   MetaNetX MNXR97405

186. GTP cyclohydrolase II (25drapp) (GTPCII2), EC 3.5.4.25
   GTP + 3 H2O → 2,5-Diamino-6-(ribosylamino)-4-(3H)-pyrimidinone 5'-phosphate + Formate + 2 H+ + Diphosphate  (cytosol)
   Genes: ribA [NRG857_06565]
   Rhea 23707, 23705; KEGG R00425; MetaNetX MNXR100455

187. Diaminohydroxyphosphoribosylaminopryrimidine deaminase (25drapp) (DHPPDA2), EC 3.5.4.26
   2,5-Diamino-6-(ribosylamino)-4-(3H)-pyrimidinone 5'-phosphate + H2O + H+ → 5-Amino-6-(5'-phosphoribosylamino)uracil + Ammonium  (cytosol)
   Genes: ribD [NRG857_01945]
   Rhea 21871, 21869; KEGG R03459; MetaNetX MNXR97435

188. 5-amino-6-(5-phosphoribosylamino)uracil reductase (APRAUR), EC 1.1.1.193
   5-Amino-6-(5'-phosphoribosylamino)uracil + H+ + Nicotinamide adenine dinucleotide phosphate - reduced → 5-Amino-6-(5'-phosphoribitylamino)uracil + Nicotinamide adenine dinucleotide phosphate  (cytosol)
   Genes: ribD [NRG857_01945]
   Rhea 17848, 17846; KEGG R03458; MetaNetX MNXR95898

189. Pyrimidine phosphatase (PMDPHT), EC 3.1.3.104, 3.1.3.-
   5-Amino-6-(5'-phosphoribitylamino)uracil + H2O → 4-(1-D-Ribitylamino)-5-aminouracil + Phosphate  (cytosol)
   Rhea 25197, 25200; KEGG R07280; MetaNetX MNXR96145

190. GTP diphosphokinase (GTPDPK), EC 2.7.6.5
   ATP + GTP → AMP + Guanosine 3'-diphosphate 5'-triphosphate + H+  (cytosol)
   Genes: relA [NRG857_13630]
   Rhea 22091, 22089; KEGG R00429; MetaNetX MNXR100457

191. Guanosine 3'-diphosphate 5'-triphosphate 3'-diphosphatase (GDPTPDP), EC 3.1.7.2
   Guanosine 3'-diphosphate 5'-triphosphate + H2O → GTP + Diphosphate  (cytosol)
   Genes: NRG857_18145
   Rhea 33058, 33057; MetaNetX MNXR100094

192. Guanosine-5'-triphosphate,3'-diphosphate diphosphatase (GTPDPDP), EC 3.6.1.40, 3.6.1.11
   Guanosine 3'-diphosphate 5'-triphosphate + H2O → H+ + Phosphate + Guanosine 3',5'-bis(diphosphate)  (cytosol)
   Genes: NRG857_18765
   Rhea 13074, 13073; KEGG R03409; MetaNetX MNXR100099

193. Hydroxyethylthiazole kinase (HETZK), EC 2.7.1.50
   4-Methyl-5-(2-hydroxyethyl)-thiazole + ATP → 4-Methyl-5-(2-phosphoethyl)-thiazole + ADP + H+  (cytosol)
   Genes: NRG857_10680
   Rhea 24213, 24215; KEGG R04448; MetaNetX MNXR100611

194. Hydroxymethylpyrimidine kinase (ATP) (HMPK1), EC 2.7.1.49
   4-Amino-5-hydroxymethyl-2-methylpyrimidine + ATP → 4-Amino-2-methyl-5-phosphomethylpyrimidine + ADP + H+  (cytosol)
   Genes: NRG857_10675 or pdxK [NRG857_12125]
   MetaNetX MNXR143164

195. Isochorismate synthase (ICHORS_copy1), EC 5.4.4.2
   Chorismate ⇌ Isochorismate  (cytosol)
   Genes: NRG857_11490
   Rhea 18986, 18985; KEGG R01717; MetaNetX MNXR100784

196. Isochorismatase (ICHORT), EC 3.3.2.1
   H2O + Isochorismate → 2,3-Dihydro-2,3-dihydroxybenzoate + Pyruvate  (cytosol)
   Genes: NRG857_02700
   Rhea 11112, 11115; KEGG R03037; MetaNetX MNXR100785

197. Isochorismate synthase (ICHORS_copy2), EC 5.4.4.2
   Chorismate → Isochorismate  (cytosol)
   Genes: NRG857_02690
   Rhea 18986, 18985; KEGG R01717; MetaNetX MNXR100784

198. Lipoate-ATP adenylate transferase (LIPATPT), EC 6.3.1.20, 2.7.7.63
   ATP + Lipoate → Lipoyl-AMP + Diphosphate  (cytosol)
   Genes: NRG857_22180
   Rhea 12914, 12915; KEGG R07770; MetaNetX MNXR101081

199. Lipoyl-adenylate protein ligase (LIPAMPL)
   Lipoyl-AMP → AMP + Lipoate (protein bound)  (cytosol)
   Genes: NRG857_22180
   MetaNetX MNXR101080

200. Lipoyl(octanoyl) transferase (LIPOCT)
   H+ + Octanoyl-ACP (n-C8:0ACP) → Acyl carrier protein + Octanoate (protein bound)  (cytosol)
   Genes: NRG857_02865
   MetaNetX MNXR101089

201. 3-methyl-2-oxobutanoate hydroxymethyltransferase (MOHMT), EC 2.1.2.11
   3-Methyl-2-oxobutanoate + H2O + 5,10-Methylenetetrahydrofolate → 2-Dehydropantoate + 5,6,7,8-Tetrahydrofolate  (cytosol)
   Genes: panB [NRG857_00695]
   Rhea 11824, 11827; KEGG R01226; MetaNetX MNXR101702

202. 2-dehydropantoate 2-reductase (DPR), EC 1.1.1.169
   2-Dehydropantoate + H+ + Nicotinamide adenine dinucleotide phosphate - reduced → Nicotinamide adenine dinucleotide phosphate + (R)-Pantoate  (cytosol)
   Genes: NRG857_02000 or NRG857_18750
   Rhea 16233, 16234; KEGG R02472; MetaNetX MNXR97779

203. NAD kinase (NADK), EC 2.7.1.23
   ATP + Nicotinamide adenine dinucleotide → ADP + H+ + Nicotinamide adenine dinucleotide phosphate  (cytosol)
   Genes: ppnK [NRG857_12985]
   Rhea 18631, 18632; KEGG R00104; MetaNetX MNXR101882

204. NAD nucleosidase (NADN), EC 3.5.1.-, 3.2.2.5, 3.2.2.6
   H2O + Nicotinamide adenine dinucleotide → ADPribose + H+ + Nicotinamide  (cytosol)
   Rhea 16304, 16302; KEGG R00102; MetaNetX MNXR101888

205. Nicotinamidase (NNAM), EC 3.5.1.19
   H2O + Nicotinamide → Nicotinate + Ammonium  (cytosol)
   Genes: NRG857_08855
   Rhea 14545, 14547; KEGG R01268; MetaNetX MNXR101977

206. NADP phosphatase (NADPPPS), EC 3.1.3.2, 3.1.3.-, 3.1.3.1
   H2O + Nicotinamide adenine dinucleotide phosphate → Nicotinamide adenine dinucleotide + Phosphate  (cytosol)
   Rhea 28050, 28052; KEGG R00118; MetaNetX MNXR101798

207. NAD synthase (nh3) (NADS1), EC 6.3.5.1, 6.3.1.5
   ATP + Deamino-NAD+ + Ammonium → AMP + H+ + Nicotinamide adenine dinucleotide + Diphosphate  (cytosol)
   Genes: nadE [NRG857_08715]
   Rhea 21188, 21190; KEGG R00189; MetaNetX MNXR101897

208. NAD diphosphatase (NADDP), EC 3.6.1.22, 3.6.1.9
   H2O + Nicotinamide adenine dinucleotide → AMP + 2 H+ + NMN  (cytosol)
   Genes: nudC [NRG857_19940] or ligA [NRG857_12090]
   Rhea 11802, 11800; KEGG R00103; MetaNetX MNXR101861

209. Nicotinamide-nucleotide adenylyltransferase (NMNAT), EC 2.7.7.18, 2.7.7.1
   ATP + H+ + NMN → Nicotinamide adenine dinucleotide + Diphosphate  (cytosol)
   Genes: NRG857_22200 or nadD [NRG857_02910]
   Rhea 21361, 21362; KEGG R00137; MetaNetX MNXR95841

210. Nicotinamide-nucleotide amidase (NMNDA), EC 3.5.1.42
   H2O + NMN → Ammonium + Nicotinate D-ribonucleotide  (cytosol)
   Rhea 12402, 12400; KEGG R02322; MetaNetX MNXR101969

211. NMN nucleosidase (NMNN), EC 3.2.2.14
   H2O + NMN → H+ + Nicotinamide + Alpha-D-Ribose 5-phosphate  (cytosol)
   MetaNetX MNXR101971

212. Octanoate non-lipoylated apo domain ligase (OCTNLL)
   ATP + H+ + Octanoate (n-C8:0) → AMP + Octanoate (protein bound) + Diphosphate  (cytosol)
   Genes: NRG857_22180
   MetaNetX MNXR102155

213. Malonyl-CoA methyltransferase (MALCOAMT)
   S-Adenosyl-L-methionine + Malonyl CoA → S-Adenosyl-L-homocysteine + Malonyl-CoA methyl ester  (cytosol)
   Genes: NRG857_03460
   Rhea 34900, 34899; MetaNetX MNXR101337

214. 3-Oxo-glutaryl-[ACP] methyl ester synthase (OGMEACPS)
   H+ + Malonyl-[acyl-carrier protein] + Malonyl-CoA methyl ester → CO2 + Coenzyme A + 3-Oxo-glutaryl-[acyl-carrier protein] methyl ester  (cytosol)
   Genes: NRG857_05260
   MetaNetX MNXR102161

215. 3-Oxo-glutaryl-[ACP] methyl ester reductase (OGMEACPR)
   H+ + Nicotinamide adenine dinucleotide phosphate - reduced + 3-Oxo-glutaryl-[acyl-carrier protein] methyl ester → 3-Hydroxyglutaryl-[acyl-carrier protein] methyl ester + Nicotinamide adenine dinucleotide phosphate  (cytosol)
   Genes: fabG [NRG857_05270]
   MetaNetX MNXR102160

216. 3-Oxo-glutaryl-[ACP] methyl ester dehydratase (OGMEACPD), EC 4.2.1.59
   3-Hydroxyglutaryl-[acyl-carrier protein] methyl ester → Enoylglutaryl-[acyl-carrier protein] methyl ester + H2O  (cytosol)
   Genes: fabZ [NRG857_00920]
   KEGG R10117; MetaNetX MNXR102159

217. Enoylglutaryl-[ACP] methyl ester reductase (EGMEACPR), EC 1.3.1.10
   Enoylglutaryl-[acyl-carrier protein] methyl ester + H+ + Nicotinamide adenine dinucleotide phosphate - reduced → Glutaryl-[acyl-carrier protein] methyl ester + Nicotinamide adenine dinucleotide phosphate  (cytosol)
   Genes: NRG857_06625
   KEGG R10118; MetaNetX MNXR97906

218. 3-Oxo-pimeloyl-[ACP] methyl ester synthase (OPMEACPS)
   Glutaryl-[acyl-carrier protein] methyl ester + H+ + Malonyl-[acyl-carrier protein] → Acyl carrier protein + CO2 + 3-Oxo-pimeloyl-[acyl-carrier protein] methyl ester  (cytosol)
   Genes: NRG857_11765
   MetaNetX MNXR102208

219. 3-Oxo-pimeloyl-[ACP] methyl ester reductase (OPMEACPR)
   H+ + Nicotinamide adenine dinucleotide phosphate - reduced + 3-Oxo-pimeloyl-[acyl-carrier protein] methyl ester → 3-Hydroxypimeloyl-[acyl-carrier protein] methyl ester + Nicotinamide adenine dinucleotide phosphate  (cytosol)
   Genes: fabG [NRG857_05270]
   MetaNetX MNXR102207

220. 3-Oxo-pimeloyl-[ACP] methyl ester dehydratase (OPMEACPD), EC 4.2.1.59
   3-Hydroxypimeloyl-[acyl-carrier protein] methyl ester → Enoylpimeloyl-[acyl-carrier protein] methyl ester + H2O  (cytosol)
   Genes: fabZ [NRG857_00920]
   KEGG R10121; MetaNetX MNXR102206

221. Enoylpimeloyl-[ACP] methyl ester reductase (EPMEACPR), EC 1.3.1.10
   Enoylpimeloyl-[acyl-carrier protein] methyl ester + H+ + Nicotinamide adenine dinucleotide phosphate - reduced → Nicotinamide adenine dinucleotide phosphate + Pimeloyl-[acyl-carrier protein] methyl ester  (cytosol)
   Genes: NRG857_06625
   KEGG R10122; MetaNetX MNXR97945

222. Pimeloyl-[ACP] methyl ester esterase (PMEACPE), EC 3.1.1.85
   H2O + Pimeloyl-[acyl-carrier protein] methyl ester → Methanol + Pimeloyl-[acyl-carrier protein]  (cytosol)
   Genes: NRG857_16890
   KEGG R09725; MetaNetX MNXR103041

223. Tyrosine lyase (TYRL), EC 4.1.99.19
   S-Adenosyl-L-methionine + Nicotinamide adenine dinucleotide phosphate - reduced + L-Tyrosine → P-Cresol + 5'-Deoxyadenosine + Dehydroglycine + H+ + L-Methionine + Nicotinamide adenine dinucleotide phosphate  (cytosol)
   Genes: thiG [NRG857_19910]
   Rhea 26361, 26363; MetaNetX MNXR104993

224. Thiamine kinase (TMK), EC 2.7.1.89
   ATP + Thiamin → ADP + H+ + Thiamin monophosphate  (cytosol)
   Genes: thiK [NRG857_05335]
   MetaNetX MNXR138875

225. Biotin sulfoxide reductase (BSORx)
   D-biotin d-sulfoxide + H+ + Nicotinamide adenine dinucleotide - reduced → Biotin + H2O + Nicotinamide adenine dinucleotide  (cytosol)
   Genes: NRG857_17680
   Rhea 30534, 30532; MetaNetX MNXR96325

226. Nmn hydrolysis (NMNR), EC 3.1.3.5, 3.1.3.-
   H2O + NMN → Phosphate + N Ribosylnicotinamide  (extracellular space)
   Genes: NRG857_13520
   Rhea 30816, 30818; KEGG R02323; MetaNetX MNXR101970

227. Ribosylnicotinamide kinase (RNMK), EC 2.7.1.22
   ATP + N Ribosylnicotinamide → ADP + H+ + NMN  (cytosol)
   Genes: NRG857_22200
   Rhea 14018, 14017; KEGG R02324; MetaNetX MNXR104069

228. Biotin sulfoxide reductase (BSORy), EC 1.-.-.-
   D-biotin d-sulfoxide + H+ + Nicotinamide adenine dinucleotide phosphate - reduced → Biotin + H2O + Nicotinamide adenine dinucleotide phosphate  (cytosol)
   Genes: NRG857_17680
   Rhea 30538, 30537; KEGG R10127; MetaNetX MNXR96326